Reaction: 24 undecaprenyl diphosphate + OA ST = 25 Undecaprenyl diphosphate galactose-rhamnose-mannose-abequose-acetyl
Not balanced or not checked.
Compounds:
- undecaprenyl diphosphate (MNXM1364680; chebi:53042), C55H92O7P2, charge 0, SMILES CC(C)=CCCC(C)=CCCC(C)=CCCC(C)=CCCC(C)=CCCC(C)=CCCC(C)=CCCC(C)=CCCC(C)=CCCC(C)=CCCC(C)=CCOP(=O)(O)OP(=O)(O)O
- OA ST (MNXM146598; biggM:OA_ST)
- Undecaprenyl diphosphate galactose-rhamnose-mannose-abequose-acetyl (MNXM146456; biggM:udcpo5)

The same reaction in each source database:
- BiGG: 24 H+ + 24 Undecaprenyl diphosphate + OA ST[p] = 25 Undecaprenyl diphosphate galactose-rhamnose-mannose-abequose-acetyl

Names: O-antigen 5 polymerase with long chain

Source identifiers: BiGG OA5L_ST
MetaNetX MNXR102093
